Pathway figure: Predicted model for the action of GSK3B in buffalo embryonic stem ( ES ) cells
Paper: Activation and Inhibition of The Wnt3A Signaling Pathway in Buffalo (Bubalus bubalis) Embryonic Stem Cells: Effects of WNT3A, Bio and Dkk1. Mohammad Zandi, et al. Int J Fertil Steril. 2015 Oct-Dec;9(3):361-370. PMC4671321, F5
Candidate Homo sapiens genes, from OCR of the figure and alias matching: DKK1, LIF, LIFR, GRB2, GAB1, CTNNB1, NANOG

Caption: Predicted model for the action of GSK3-β in buffalo embryonic stem ( ES ) cells. Leukemia inhibitory factor ( LIF ) and fibroblast growth factor-2 ( FGF-2 ) stimulation appear to cause inactivation of GSK3-β through the PI3K/Akt pathway in buffalo ES cells. Hence, Bio, as a specific pharmacological inhibitor of GSK-3β, was unable to further inactive GSK3-β.
